Flavanone (cpd00570) in ModelSEED biochemistry

formula C15H12O2, charge 0, mass 224.0; SMILES O=C1CC(c2ccccc2)Oc2ccccc21; InChIKey ZONYXWQDUYMKFB-UHFFFAOYSA-N

Synonyms: 2,3-Dihydroflavone

KEGG C00766

Formed in:
- 2'-Hydroxychalcone => Flavanone (rxn02075, EC 5.5.1.6)
- Chalcone => Flavanone (rxn05083, EC 5.5.1.6)
Consumed in:
- O2 + 2-Oxoglutarate + Flavanone => CO2 + Succinate + Dihydroflavonol (rxn05073, EC 1.14.11.9)
- UDP-glucose + Flavanone => UDP + Flavanone 7-O-glucoside (rxn05077, EC 2.4.1.185)
- O2 + 2-Oxoglutarate + Flavanone => H2O + CO2 + Succinate + Flavone (rxn05095, EC 1.14.11.22)
- NADPH + O2 + H+ + Flavanone => H2O + NADP + 3'-Hydroxyflavanone (rxn05097, EC 1.14.13.88)
- 2 NADPH + 2 O2 + 2 H+ + Flavanone => 2 H2O + 2 NADP + 3',5'-Dihydroxyflavanone (rxn39989)